Pentifylline (INN)
KEGG drug D07174

[Properties]
- Formula: C13H20N4O2
- Exact mass: 264.1586
- Mol weight: 264.32

[Efficacy]
- Vasodilator (peripheral)

[Interactions]
- Drug interaction

[Class]
- Respiratory system agent
- DG01616  Xanthine derivative
- DG01614  Xanthine-type vasodilator

[Classification]
- Anatomical Therapeutic Chemical (ATC) classification > C CARDIOVASCULAR SYSTEM > C04 PERIPHERAL VASODILATORS > C04A PERIPHERAL VASODILATORS > C04AD Purine derivatives > C04AD01 Pentifylline
- Drug groups > Respiratory system agent > DG01616  Xanthine derivative > DG01614  Xanthine-type vasodilator

[Comment]
- Xanthine derivative
- ATC code: C04AD01

[Cross-references]
- CAS: 1028-33-7
- PubChem: 51091513
- LigandBox: D07174
- NIKKAJI: J7.223K
